Reaction: 1,2-Diacyl-sn-glycerol(16:0/16:1(9Z)) (MNXM1091511) + Phosphatidylethanolamine(16:1(9Z)/16:0) (MNXM1093856) = Triacylglycerol (16:0/16:1(9Z)/16:0) (MNXM1094176) + a 1-acyl-sn-glycero-3-phosphoethanolamine (n-C16:1) (MNXM6601)
Not balanced or not checked.
Compounds:
- 1,2-Diacyl-sn-glycerol(16:0/16:1(9Z)) (MNXM1091511; biggM:12dgr1601619Z)
- Phosphatidylethanolamine(16:1(9Z)/16:0) (MNXM1093856; biggM:pe1619Z160)
- Triacylglycerol (16:0/16:1(9Z)/16:0) (MNXM1094176; biggM:tag1601619Z160)
- a 1-acyl-sn-glycero-3-phosphoethanolamine (n-C16:1) (MNXM6601; metacycM:CPD0-2151), C21H42NO7P, charge 0, SMILES CCCCCCCCC=CCCCCCC(=O)OC[C@@H](O)COP(=O)([O-])OCC[NH3+]

The same reaction in each source database:
- BiGG: 1-Acyl-sn-glycero-3-phosphoethanolamine (n-C16:1) + Triacylglycerol (16:0/16:1(9Z)/16:0) = 1,2-Diacyl-sn-glycerol(16:0/16:1(9Z)) + Phosphatidylethanolamine(16:1(9Z)/16:0)

Names: Phospholipid: diacylglycerol acyltransferase (16:0/16:1(9Z)/16:0)

Source identifiers: BiGG PLDAGAT_PALM_HDE_PALM_PE_11_c
MetaNetX MNXR162021
